Organism: Homo sapiens

Regulation collected from pathway and interaction resources:
1. PTGFRN (Prostaglandin F2 receptor negative regulator) acts on [this gene product] [Cellinker; PMID 32589946]

Intercellular roles and location: adhesion, cell adhesion, intracellular, plasma membrane, transmembrane, transmembrane predicted

Target: TMEM59L
Identifier: Q9UK28
Protein name: Transmembrane protein 59-like